# SAP30BP (SAP30 binding protein)

Organism: Homo sapiens
Source: CollecTRI2
Regulator class: candidate transcription cofactor
Content: signed links from curated resources and from text mining of abstracts (ExTRI2); counts in brackets are statements of an increase or a decrease

Activated targets (1):
- CDK19 (cyclin dependent kinase 19): ExTRI2 (2 up, 0 down); PMID 38059508
